The Putative Beta-Barrel Porin/Alpha Amylase or Phenol_MetA-deg (BBP/AA) Family (TC 9.B.153)
============================================================

Transporter Classification Database family. Class 9: Incompletely Characterized Transport Systems; subclass 9.B: Putative transport proteins. Superfamily: Outer Membrane Pore-forming Protein I (OMPP-I) Superfamily. 30 transport systems.

9.B.153.1.1  Phenol_MetA_deg superfamily member with DUF1551 domain signal peptide protein
  Example: DUF1551 protein of Rhodopirellula baltica [Planctomycetes]
  Protein: Q7UYW0 - Putative uncharacterized protein - Rhodopirellula baltica (strain SH1) - 1 TMS

9.B.153.1.2  Alpha-amylase domain protein of family PF04314 (355 aas)
  Example: Uncharacterized protein of Saccharophagus degradans [Proteobacteria]
  Protein: SDE_RS02920 (Q21NC5) - Putative uncharacterized protein - Saccharophagus degradans (strain 2-40 / ATCC 43961 / DSM 17024)

9.B.153.2.1  Putative outer membrane protein of 244 aas
  Example: Omp of Salmonella enterica [Proteobacteria]
  Protein: G9W9J5 - Putative outer membrane protein - Salmonella enterica subsp. enterica serovar Baildon str. R6-199

9.B.153.2.2  Uncharacterized protein of 304 aas
  Example: UP of Geobacter daltonii [Proteobacteria]
  Protein: B9M1J6 - Uncharacterized protein - Geobacter sp. (strain FRC-32) - 1 TMS

9.B.153.2.3  Uncharacterized protein of 314 aas
  Example: UP of Denitrovibrio acetiphilus [Deferribacteres]
  Protein: D4H2F5 - Putative uncharacterized protein - Denitrovibrio acetiphilus (strain DSM 12809 / N2460)

9.B.153.3.1  Protein with C-terminal OmpA domain of 620 aas and 1 N-terminal TMS plus several potential TMSs at residues 120, 210 and 260. This TC sub-family (particularly 9.B.153.3.1 - 4 and 14) appears to consist of members that are fusions of more that one functionally independent domains. The OmpA domain is at the C=termini of these proteins.
  Example: OmpA-containing protein of Myxococcus xanthus [Proteobacteria]
  Protein: MXAN_RS20650 (Q1D4J4) - OmpA domain protein - Myxococcus xanthus (strain DK 1622)

9.B.153.3.2  Thrombospondin type 3 repeat-containing protein of 722 aas
  Example: Thrombospondin of Nitrosopumilus maritimus [Proteobacteria]
  Protein: A9A4W9 - Thrombospondin type 3 repeat - Nitrosopumilus maritimus (strain SCM1) - 1 TMS

9.B.153.3.3  OmpA domain-containing protein of 476 aas
  Example: OmpA protein of Myxococcus xanthus [Proteobacteria]
  Protein: Q1D1X6 - OmpA domain protein - Myxococcus xanthus (strain DK 1622) - 1 TMS

9.B.153.3.4  Uncharacterized protein of 357 aas
  Example: UP of Sorangium cellulosum [Proteobacteria]
  Protein: A9GNN3 - Putative membrane protein - Sorangium cellulosum (strain So ce56) - 1 TMS

9.B.153.3.5  Uncharacterized protein of 263 aas
  Example: UP of Chlorobaculum parvum (Chlorobium vibrioforme) [Chlorobi]
  Protein: B3QPN0 - Putative uncharacterized protein - Chlorobaculum parvum (strain NCIB 8327)

9.B.153.3.6  Uncharacterized protein of 244 aas
  Example: UP of Herminiimonas arsenicoxydans [Proteobacteria]
  Protein: A4G3R9 - Putative uncharacterized protein - Herminiimonas arsenicoxydans - 2 TMS

9.B.153.3.7  Putative porin of 236 aas
  Example: PP of Sulfurihydrogenibium azorense [Aquificae]
  Substrates: molecule
  Protein: C1DU92 - Putative uncharacterized protein - Sulfurihydrogenibium azorense (strain Az-Fu1 / DSM 15241 / OCM 825) - 1 TMS

9.B.153.3.8  Putative porin of 290 aas
  Example: PP of Candidatus Nitrospira defluvii [Proteobacteria]
  Substrates: molecule
  Protein: D8P7W0 - Putative uncharacterized protein - Candidatus Nitrospira defluvii

9.B.153.3.9  Putative porin of 259 aas
  Example: Putative porin of Opitutus terrae [Verruclmicrobial]
  Substrates: molecule
  Protein: B1ZWB3 - Uncharacterized protein - Opitutus terrae (strain DSM 11246 / PB90-1) - 1 TMS

9.B.153.3.10  Putative porin of 265 aas
  Example: PP of Chthonomonas calidirosea [Armatimonadetes]
  Substrates: molecule
  Protein: S0ESS8 - Uncharacterized protein - Chthonomonas calidirosea T49 - 1 TMS

9.B.153.3.11  Putative porin of 291 aas
  Example: PP of Desulfobulbus propionicus [Proteobacteria]
  Substrates: molecule
  Protein: E8RFA8 - Putative uncharacterized protein - Desulfobulbus propionicus (strain ATCC 33891 / DSM 2032 / 1pr3)

9.B.153.3.12  Putative porin of 308 aas
  Example: PP of Dyadobacter fermentans [Bacteroidetes]
  Substrates: molecule
  Protein: C6VUI6 - Putative uncharacterized protein - Dyadobacter fermentans (strain ATCC 700827 / DSM 18053 / NS114) - 1 TMS

9.B.153.3.13  Putative porin of 265 aas
  Example: PP of Sphingomonas wittichii [Proteobacteria]
  Substrates: molecule
  Protein: A5V2B6 - Uncharacterized protein - Sphingomonas wittichii (strain RW1 / DSM 6014 / JCM 10273)

9.B.153.3.14  Putative two domain porin with N-terminal domain homologous to 9.B.153.3.5 and a C-terminal OmpA/MotB domain.
  Example: PP of Sorangium cellulosum [Proteobacteria]
  Protein: S4XU18 - Uncharacterized protein - Sorangium cellulosum So0157-2 - 2 TMS

9.B.153.3.15  Putative porin of 523 aas
  Example: PP of Pirellula staleyi (Pirella staleyi) [Planctomycetes]
  Substrates: molecule
  Protein: D2R7Q9 - Putative uncharacterized protein - Pirellula staleyi (strain ATCC 27377 / DSM 6068 / ICPB 4128) - 1 TMS

9.B.153.3.16  Putative porin of 432 aas with 1 N-terminal TMS plus several possible TMSs at residues 310, 350, and 2 or 3 at the C-terminus.
  Example: PP of Stenotrophomonas maltophilia [Proteobacteria]
  Substrates: molecule
  Protein: G0K0M9 - Uncharacterized protein - Stenotrophomonas maltophilia JV3 - 1 TMS

9.B.153.3.17  Putative porin of 423 aas
  Example: PP of Candidatus Methylomirabilis oxyfera [Bacterial candidate division NC10]
  Substrates: molecule
  Protein: D5MK42 - Uncharacterized protein - Candidatus Methylomirabilis oxyfera - 1 TMS

9.B.153.3.18  The FapF protein (430 aas) exporter of amyloid subunits, the fibers of which are key components of their biofilm matrix. The secretion of bacterial functional amyloid requires FapF, through which unfolded amyloid substrates are translocated (Rouse et al. 2018).
  Example: FapF of Pseudomonas sp. UK4
  Substrates: amyloid-beta polypeptide 40
  Protein: C4IN73 - FapF - Pseudomonas sp. UK4 - 1 TMS
  Structures: 5O65, 5O67, 5O68, 6FUE

9.B.153.4.1  Putative porin of 306 aas and 14 putative TMSs. Belongs to the Phenol MetA deg Pfam family.
  Example: PP of Psychroflexus torquis [Bacteroidetes]
  Substrates: molecule
  Protein: K4I991 - Phenol_MetA_deg superfamily protein - Psychroflexus torquis (strain ATCC 700755 / ACAM 623)

9.B.153.4.2  Putative porin of 315 aas and 12 putative beta strands.
  Example: PP of Acinetobacter baumannii [Proteobacteria]
  Substrates: molecule
  Protein: F0QEP2 - Meta-pathway phenol degradation protein - Acinetobacter baumannii (strain TCDC-AB0715) - 1 TMS

9.B.153.4.3  Putative porin of 288 aas.
  Example: PP of Pseudomonas putida [Proteobacteria]
  Substrates: molecule
  Protein: A5W3Z9 - Protein involved in meta-pathway of phenol degradation-like protein - Pseudomonas putida (strain F1 / ATCC 700007) - 1 TMS
  Structures: 4RL8

9.B.153.4.4  Putative porin of 229 aas
  Example: PP of Capnocytophaga canimorsus [Bacteroidetes]
  Substrates: molecule
  Protein: F9YQH2 - Uncharacterized protein - Capnocytophaga canimorsus (strain 5)

9.B.153.4.5  Putative porin of 267 aas
  Example: PP of Marivirga tractuosa (Microscilla tractuosa) (Flexibacter tractuosus) [Bacteroidetes]
  Substrates: molecule
  Protein: E4TM73 - Uncharacterized protein - Marivirga tractuosa (strain ATCC 23168 / DSM 4126 / NBRC 15989 / NCIMB 1408 / VKM B-1430 / H-43) (Microscilla tractuosa)

9.B.153.4.6  Putative porin of 257 aas
  Example: PP of Rhodothermus marinus [Bacteroidetes]
  Substrates: molecule
  Protein: D0MCU7 - Uncharacterized protein - Rhodothermus marinus (strain ATCC 43812 / DSM 4252 / R-10) - 1 TMS

9.B.153.5.1  DUF4270 domain-containing protein of 602 aas and 1 N-terminal TMS.
  Example: DUF4270 protein of Robiginitalea biformata
  Protein: A4CIR6 - DUF4270 domain-containing protein - Robiginitalea biformata (strain ATCC BAA-864 / HTCC2501 / KCTC 12146) - 1 TMS